DKFZP666O0110: pathway-derived functional interactions
Reactome functional interaction network. Organism: Homo sapiens.

- DKFZP666O0110 acts on [activation] CRKL, PIK3CA, PIK3R1, RHOA.
- DKFZP666O0110 is functionally linked, without direction, to [same complex, same reaction] JAK2.
- DKFZP666O0110 is functionally linked, without direction, to [same complex] ACTN1, ACTN3, BCAR1, CAPN1, ITGB1, VCL.